Ethanol (part 16 of 16)
Mus musculus, Comparative Toxicogenomics Database, MeSH D000431

- Thymol inhibits the reaction [Ethanol results in increased positive regulation of nitric oxide biosynthetic process], in Liver, Cell Line (PMID 36535314)
- 3-methyladenine inhibits the reaction [Ethanol results in increased positive regulation of organ growth], in Liver (PMID 37898230)
- Ethanol results in increased positive regulation of organ growth, in Liver (PMID 37898230)
- nicotinamide-beta-riboside inhibits the reaction [Ethanol results in increased positive regulation of organ growth], in Liver (PMID 29317476)
- N-(oxo-5,6-dihydrophenanthridin-2-yl)-N,N-dimethylacetamide hydrochloride inhibits the reaction [Ethanol results in increased positive regulation of organ growth], in Liver (PMID 29317476)
- rucaparib inhibits the reaction [Ethanol results in increased positive regulation of organ growth], in Liver (PMID 29317476)
- Ethanol results in increased positive regulation of p38MAPK cascade, in Neural Crest, Multipotent Stem Cells (PMID 27270636)
- SIAH1 protein promotes the reaction [Ethanol results in increased positive regulation of p38MAPK cascade], in Neural Crest, Multipotent Stem Cells (PMID 27270636)
- [Ethanol affects the localization of PPARGC1A protein] which results in increased positive regulation of protein localization to nucleus, in Liver (PMID 27765815)
- PPARD gene mutant form inhibits the reaction [[Ethanol affects the localization of PPARGC1A protein] which results in increased positive regulation of protein localization to nucleus], in Liver (PMID 27765815)
- Ethanol results in increased positive regulation of protein oxidation, in Epithelial Cells, Colon (PMID 35639301)
- CCN1 protein inhibits the reaction [pterostilbene inhibits the reaction [Ethanol results in increased positive regulation of reactive oxygen species biosynthetic process]], in Liver, Hepatocytes (PMID 34405320)
- Ethanol results in increased positive regulation of reactive oxygen species biosynthetic process, in Myoblasts, Cell Line (PMID 25449124)
- Ethanol results in increased positive regulation of reactive oxygen species biosynthetic process, in Liver, Cell Line (PMID 36535314)
- Ethanol results in increased positive regulation of reactive oxygen species biosynthetic process, in Liver, Hepatocytes (PMID 34405320)
- Ethanol results in increased positive regulation of reactive oxygen species biosynthetic process, in Epithelial Cells, Colon (PMID 35639301)
- pterostilbene inhibits the reaction [Ethanol results in increased positive regulation of reactive oxygen species biosynthetic process], in Liver, Hepatocytes (PMID 34405320)
- sodium propionate inhibits the reaction [Ethanol results in increased positive regulation of reactive oxygen species biosynthetic process], in Epithelial Cells, Colon (PMID 35639301)
- Thymol inhibits the reaction [Ethanol results in increased positive regulation of reactive oxygen species biosynthetic process], in Liver, Cell Line (PMID 36535314)
- Ethanol results in increased positive regulation of reactive oxygen species metabolic process, in Liver (PMID 24569067)
- [Iron co-treated with Ethanol] results in increased positive regulation of reactive oxygen species metabolic process, in Liver (PMID 24569067)
- Quercetin inhibits the reaction [Ethanol results in increased positive regulation of reactive oxygen species metabolic process], in Liver (PMID 24569067)
- Quercetin inhibits the reaction [[Iron co-treated with Ethanol] results in increased positive regulation of reactive oxygen species metabolic process], in Liver (PMID 24569067)
- Cannabidiol inhibits the reaction [[Ethanol co-treated with Tetradecanoylphorbol Acetate] results in increased positive regulation of respiratory burst], in Liver, Neutrophils (PMID 28935932)
- [Ethanol co-treated with Tetradecanoylphorbol Acetate] results in increased positive regulation of respiratory burst, in Liver, Neutrophils (PMID 28935932)
- Betaine inhibits the reaction [Ethanol results in increased positive regulation of sequestering of triglyceride], in Liver (PMID 32492475)
- Ethanol results in increased positive regulation of sequestering of triglyceride, in Liver (PMID 32492475)
- Ethanol results in increased positive regulation of sequestering of triglyceride, in Hepatocytes, Cell Line (PMID 32492475)
- FOXO1 protein inhibits the reaction [Ethanol results in increased positive regulation of sequestering of triglyceride], in Hepatocytes, Cell Line (PMID 32492475)
- Ethanol results in increased positive regulation of superoxide dismutase activity, in Liver (PMID 31374322)
- torularhodin inhibits the reaction [Ethanol results in increased positive regulation of superoxide dismutase activity], in Liver (PMID 31374322)
- Ethanol results in increased protein modification process, in Liver (PMID 24946281, 28119953)
- Hydralazine inhibits the reaction [Ethanol results in increased protein modification process], in Liver (PMID 28119953)
- sodium boranocarbonate inhibits the reaction [Ethanol results in increased protein modification process], in Liver (PMID 24946281)
- Ethanol results in increased protein poly-ADP-ribosylation, in Liver (PMID 29317476)
- N-(oxo-5,6-dihydrophenanthridin-2-yl)-N,N-dimethylacetamide hydrochloride inhibits the reaction [Ethanol results in increased protein poly-ADP-ribosylation], in Liver (PMID 29317476)
- rucaparib inhibits the reaction [Ethanol results in increased protein poly-ADP-ribosylation], in Liver (PMID 29317476)
- Ethanol affects reactive oxygen species metabolic process, in Hepatocytes, Cells, Cultured (PMID 33017621)
- Ethanol affects reactive oxygen species metabolic process, in Liver (PMID 34192554)
- Ethanol affects reactive oxygen species metabolic process, in Heart Atria (PMID 34864093)
- Ethanol affects reactive oxygen species metabolic process, in Hepatocytes, Cell Line (PMID 37271273)
- [Ethanol affects reactive oxygen species metabolic process] which results in increased abundance of Reactive Oxygen Species, in Hepatocytes, Cells, Cultured (PMID 33017621)
- [Ethanol affects reactive oxygen species metabolic process] which results in increased abundance of Reactive Oxygen Species, in Liver (PMID 34192554)
- [Ethanol affects reactive oxygen species metabolic process] which results in increased abundance of Reactive Oxygen Species, in Heart Atria (PMID 34864093)
- [Ethanol affects reactive oxygen species metabolic process] which results in increased abundance of Reactive Oxygen Species, in Hepatocytes, Cell Line (PMID 37271273)
- ferrostatin-1 inhibits the reaction [[Ethanol affects reactive oxygen species metabolic process] which results in increased abundance of Reactive Oxygen Species], in Heart Atria (PMID 34864093)
- NFATC4 protein affects the reaction [[Ethanol affects reactive oxygen species metabolic process] which results in increased abundance of Reactive Oxygen Species], in Liver (PMID 34192554)
- [Palmitic Acid co-treated with Ethanol] affects reactive oxygen species metabolic process, in Hepatocytes, Cell Line (PMID 37271273)
- [[Palmitic Acid co-treated with Ethanol] affects reactive oxygen species metabolic process] which results in increased abundance of Reactive Oxygen Species, in Hepatocytes, Cell Line (PMID 37271273)
- PPARG protein affects the reaction [NFATC4 protein affects the reaction [[Ethanol affects reactive oxygen species metabolic process] which results in increased abundance of Reactive Oxygen Species]], in Liver (PMID 34192554)
- Ethanol affects regulation of bile acid biosynthetic process, in Liver (PMID 24498295)
- Polyphenols inhibits the reaction [Ethanol affects regulation of bile acid biosynthetic process], in Liver (PMID 24498295)
- ATG7 mutant form inhibits the reaction [Ethanol affects regulation of cell size], in Myoblasts, Cell Line (PMID 24492484)
- Ethanol affects regulation of cell size, in Myoblasts, Cell Line (PMID 24492484)
- Ethanol affects regulation of response to stress, in Liver (PMID 24498295)
- Polyphenols inhibits the reaction [Ethanol affects regulation of response to stress], in Liver (PMID 24498295)
- AM6545 inhibits the reaction [[Ethanol affects response to Gram-negative bacterium] which results in increased expression of IL1B protein], in Lung (PMID 39251147)
- AM6545 inhibits the reaction [[Ethanol affects response to Gram-negative bacterium] which results in increased expression of IL6 protein], in Lung (PMID 39251147)
- AM6545 inhibits the reaction [[Ethanol affects response to Gram-negative bacterium] which results in increased expression of TNF protein], in Lung (PMID 39251147)
- Ethanol affects response to Gram-negative bacterium, in Lung (PMID 39251147)
- [Ethanol affects response to Gram-negative bacterium] which results in increased expression of IL1B protein, in Lung (PMID 39251147)
- [Ethanol affects response to Gram-negative bacterium] which results in increased expression of IL6 protein, in Lung (PMID 39251147)
- [Ethanol affects response to Gram-negative bacterium] which results in increased expression of TNF protein, in Lung (PMID 39251147)
- SR 144528 inhibits the reaction [[Ethanol affects response to Gram-negative bacterium] which results in increased expression of IL1B protein], in Lung (PMID 39251147)
- SR 144528 inhibits the reaction [[Ethanol affects response to Gram-negative bacterium] which results in increased expression of IL6 protein], in Lung (PMID 39251147)
- SR 144528 inhibits the reaction [[Ethanol affects response to Gram-negative bacterium] which results in increased expression of TNF protein], in Lung (PMID 39251147)
- Ethanol results in decreased response to inorganic substance, in Lung (PMID 27840117)
- [Ethanol results in decreased response to inorganic substance] which results in decreased susceptibility to Tobacco Smoke Pollution, in Lung (PMID 27840117)
- CHRNA5 protein affects the reaction [Ethanol results in decreased righting reflex] (PMID 29944862)
- Ethanol results in decreased righting reflex (PMID 29944862)
- Ethanol affects S-adenosylmethionine biosynthetic process, in Hepatocytes, Cells, Cultured (PMID 16540368)
- Fomepizole inhibits the reaction [Ethanol affects S-adenosylmethionine biosynthetic process], in Hepatocytes, Cells, Cultured (PMID 16540368)
- Vitamin E inhibits the reaction [Ethanol affects S-adenosylmethionine biosynthetic process], in Hepatocytes, Cells, Cultured (PMID 16540368)
- [Cannabidiol co-treated with Dronabinol] affects the reaction [Ethanol affects sensitization] (PMID 29084627)
- Dronabinol affects the reaction [Ethanol affects sensitization] (PMID 29084627)
- Ethanol affects sensitization (PMID 23291223, 29084627)
- [Ethanol affects sensitization] which affects the expression of BDNF mRNA, in Brain (PMID 23291223)
- [Ethanol affects sensitization] which affects the expression of NTRK2 mRNA, in Brain (PMID 23291223)
- [Ethanol affects sensitization] which affects the phosphorylation of CREB1 protein, in Brain (PMID 23291223)
- Ethanol affects social behavior (PMID 30143782)
- Ethanol deficiency results in decreased social behavior (PMID 27126842)
- Roscovitine inhibits the reaction [Ethanol affects social behavior] (PMID 30143782)
- [BRCA1 gene mutant form results in increased susceptibility to Ethanol] which affects somite development, in Embryo, Mammalian (PMID 26629949)
- CAT gene mutant form promotes the reaction [Ethanol results in decreased somite development], in Embryo, Mammalian, Somites (PMID 26074427)
- [CAT protein binds to Polyethylene Glycols] inhibits the reaction [CAT gene mutant form promotes the reaction [Ethanol results in decreased somite development]], in Embryo, Mammalian, Somites (PMID 26074427)
- Ethanol results in decreased somite development, in Embryo, Mammalian, Somites (PMID 26074427)
- [OGG1 mutant form results in increased susceptibility to Ethanol] which results in decreased somite development, in Embryonic Structures (PMID 25354798)
- phenyl-N-tert-butylnitrone inhibits the reaction [[OGG1 mutant form results in increased susceptibility to Ethanol] which results in decreased somite development], in Embryonic Structures (PMID 25354798)
- boldine inhibits the reaction [[Ethanol co-treated with Hydrochloric Acid] results in increased superoxide dismutase activity], in Stomach (PMID 32531310)
- Carbenoxolone inhibits the reaction [[Ethanol co-treated with Hydrochloric Acid] results in increased superoxide dismutase activity], in Stomach (PMID 32531310)
- Cimetidine inhibits the reaction [Ethanol results in decreased superoxide dismutase activity], in Plasma (PMID 27983966)
- Cimetidine inhibits the reaction [Ethanol results in decreased superoxide dismutase activity], in Gastric Mucosa (PMID 27983966)
- costunolide inhibits the reaction [Ethanol results in decreased superoxide dismutase activity], in Plasma (PMID 26970604)
- Drugs, Chinese Herbal inhibits the reaction [Ethanol results in decreased superoxide dismutase activity], in Gastric Mucosa (PMID 27983966)
- Drugs, Chinese Herbal inhibits the reaction [Ethanol results in decreased superoxide dismutase activity], in Plasma (PMID 27983966)
- [Ethanol co-treated with Hydrochloric Acid] results in increased superoxide dismutase activity, in Stomach (PMID 32531310)
- Ethanol inhibits the reaction [Galactose results in decreased superoxide dismutase activity], in Serum (PMID 33516661)
- Ethanol results in decreased superoxide dismutase activity, in Liver (PMID 20067348, 23994557, 28797650)
- Ethanol results in decreased superoxide dismutase activity, in Plasma (PMID 26970604, 27983966)
- Ethanol results in decreased superoxide dismutase activity, in Gastric Mucosa (PMID 27983966)
- Omeprazole inhibits the reaction [Ethanol results in decreased superoxide dismutase activity], in Plasma (PMID 26970604)
- Plant Extracts inhibits the reaction [Ethanol results in decreased superoxide dismutase activity], in Liver (PMID 28797650)
- Silymarin inhibits the reaction [Ethanol results in decreased superoxide dismutase activity], in Liver (PMID 28797650)
- tricarbonyldichlororuthenium (II) dimer inhibits the reaction [Ethanol results in decreased superoxide dismutase activity], in Liver (PMID 23994557)
- Zanamivir inhibits the reaction [Ethanol results in decreased superoxide dismutase activity], in Liver (PMID 39988212)
- [Ethanol co-treated with Lipopolysaccharides co-treated with Acetylcysteine] results in increased superoxide metabolic process, in Liver (PMID 37860953)
- [Ethanol co-treated with Lipopolysaccharides co-treated with Silymarin] results in increased superoxide metabolic process, in Liver (PMID 37860953)
- [Ethanol co-treated with Lipopolysaccharides] results in increased superoxide metabolic process, in Liver (PMID 37860953)
- Ethanol results in decreased T cell proliferation, in Gastrointestinal Tract (PMID 28843478)
- CHRNA5 protein affects the reaction [Ethanol affects temperature homeostasis] (PMID 29944862)
- Ethanol affects temperature homeostasis (PMID 29944862)
- [NFE2L2 protein affects the susceptibility to Ethanol] which affects temperature homeostasis (PMID 30248482)
- Ethanol affects tetrahydrofolate biosynthetic process, in Liver (PMID 24498295)
- Polyphenols inhibits the reaction [Ethanol affects tetrahydrofolate biosynthetic process], in Liver (PMID 24498295)
- Ethanol affects tissue homeostasis, in Oviducts, Epithelium (PMID 27265477)
- 5,7-dihydroxy-6-methoxy-2-phenylchromen-4-one inhibits the reaction [Ethanol results in increased triglyceride biosynthetic process], in Serum (PMID 29476730)
- 5-aminoisoquinolinone inhibits the reaction [Ethanol results in increased triglyceride biosynthetic process], in Liver (PMID 27984176)
- CYP2A5 protein affects the reaction [Ethanol results in increased triglyceride biosynthetic process], in Liver (PMID 28131861)
- [Ethanol co-treated with Fructose] results in increased triglyceride biosynthetic process, in Liver (PMID 26858005)
- [Ethanol co-treated with Iron Carbonyl Compounds] results in increased triglyceride biosynthetic process, in Liver (PMID 24746831)
- Ethanol results in increased triglyceride biosynthetic process, in Liver (PMID 12036955, 24746831, 26769846)
- Ethanol results in increased triglyceride biosynthetic process, in Serum (PMID 29476730)
- Ethanol results in increased triglyceride biosynthetic process, in Plasma (PMID 26858005)
- Ethanol results in increased triglyceride biosynthetic process, in Hepatocytes (PMID 29044621)
- [FGF21 gene mutant form results in increased susceptibility to Ethanol] which results in increased triglyceride biosynthetic process, in Liver (PMID 28131861)
- FGF21 protein inhibits the reaction [Ethanol results in increased triglyceride biosynthetic process], in Liver (PMID 28131861)
- FGF21 protein inhibits the reaction [[PPARA gene mutant form results in increased susceptibility to Ethanol] which results in increased triglyceride biosynthetic process], in Serum (PMID 28131861)
- gadolinium chloride inhibits the reaction [Ethanol results in increased triglyceride biosynthetic process], in Liver (PMID 28882574)
- gamma-Aminobutyric Acid inhibits the reaction [Ethanol results in increased triglyceride biosynthetic process], in Hepatocytes (PMID 29044621)
- HIF1A protein inhibits the reaction [5,7-dihydroxy-6-methoxy-2-phenylchromen-4-one inhibits the reaction [Ethanol results in increased triglyceride biosynthetic process]], in Serum (PMID 29476730)
- N-(oxo-5,6-dihydrophenanthridin-2-yl)-N,N-dimethylacetamide hydrochloride inhibits the reaction [Ethanol results in increased triglyceride biosynthetic process], in Liver (PMID 27984176)
- PARP1 protein affects the reaction [Ethanol results in increased triglyceride biosynthetic process], in Liver (PMID 27984176)
- [PPARA gene mutant form results in increased susceptibility to Ethanol] which results in increased triglyceride biosynthetic process, in Serum (PMID 28131861)
- [[PPARA protein co-treated with CYP2A5 protein] affects the susceptibility to Ethanol] which affects triglyceride biosynthetic process, in Liver (PMID 28131861)
- Quercetin affects the reaction [Ethanol results in increased triglyceride biosynthetic process], in Liver (PMID 24746831)
- Quercetin inhibits the reaction [[Ethanol co-treated with Iron Carbonyl Compounds] results in increased triglyceride biosynthetic process], in Liver (PMID 24746831)
- RIPK3 protein affects the reaction [Ethanol results in increased triglyceride biosynthetic process], in Liver (PMID 26769846)
- acanthoic acid inhibits the reaction [Ethanol results in decreased triglyceride homeostasis], in Serum (PMID 28964808)
- acanthoic acid inhibits the reaction [Ethanol results in decreased triglyceride homeostasis], in Liver (PMID 28964808)
- acanthoic acid inhibits the reaction [[Ethanol results in decreased triglyceride homeostasis] which results in increased abundance of Triglycerides], in Serum (PMID 28964808)
- acanthoic acid inhibits the reaction [[Ethanol results in decreased triglyceride homeostasis] which results in increased abundance of Triglycerides], in Liver (PMID 28964808)
- Cannabidiol inhibits the reaction [Ethanol results in decreased triglyceride homeostasis], in Liver (PMID 28935932)
- Cannabidiol inhibits the reaction [[Ethanol results in decreased triglyceride homeostasis] which results in increased abundance of Triglycerides], in Liver (PMID 28935932)
- CCN1 protein inhibits the reaction [pterostilbene inhibits the reaction [Ethanol results in decreased triglyceride homeostasis]], in Liver (PMID 34405320)
- CCN1 protein inhibits the reaction [pterostilbene inhibits the reaction [[Ethanol results in decreased triglyceride homeostasis] which results in increased abundance of Triglycerides]], in Liver (PMID 34405320)
- diallyl disulfide inhibits the reaction [[Ethanol co-treated with Lipopolysaccharides] results in decreased triglyceride homeostasis], in Hepatocytes, Cell Line (PMID 35526736)
- diallyl disulfide inhibits the reaction [[[Ethanol co-treated with Lipopolysaccharides] results in decreased triglyceride homeostasis] which results in increased abundance of Triglycerides], in Hepatocytes, Cell Line (PMID 35526736)
- diallyl disulfide inhibits the reaction [Ethanol results in decreased triglyceride homeostasis], in Liver (PMID 35526736)
- diallyl disulfide inhibits the reaction [Ethanol results in decreased triglyceride homeostasis], in Serum (PMID 35526736)
- diallyl disulfide inhibits the reaction [[Ethanol results in decreased triglyceride homeostasis] which results in increased abundance of Triglycerides], in Liver (PMID 35526736)
- diallyl disulfide inhibits the reaction [[Ethanol results in decreased triglyceride homeostasis] which results in increased abundance of Triglycerides], in Serum (PMID 35526736)
- [Ethanol affects triglyceride homeostasis] which results in increased abundance of Triglycerides, in Liver, Cell Line (PMID 36535314)
- [Ethanol co-treated with Lipopolysaccharides] results in decreased triglyceride homeostasis, in Hepatocytes, Cell Line (PMID 35526736)
- [[Ethanol co-treated with Lipopolysaccharides] results in decreased triglyceride homeostasis] which results in increased abundance of Triglycerides, in Hepatocytes, Cell Line (PMID 35526736)
- Ethanol results in decreased triglyceride homeostasis, in Serum (PMID 27688165, 28964808, 35526736)
- Ethanol results in decreased triglyceride homeostasis, in Plasma (PMID 29317476)
- Ethanol results in decreased triglyceride homeostasis, in Liver (PMID 28935932, 28964808, 29317476)
- [Ethanol results in decreased triglyceride homeostasis] which results in increased abundance of Triglycerides, in Serum (PMID 27688165, 28964808, 35526736)
- [Ethanol results in decreased triglyceride homeostasis] which results in increased abundance of Triglycerides, in Plasma (PMID 29317476)
- [Ethanol results in decreased triglyceride homeostasis] which results in increased abundance of Triglycerides, in Liver (PMID 28935932, 28964808, 29317476)
- [lard co-treated with Ethanol co-treated with High Fructose Corn Syrup] results in decreased triglyceride homeostasis, in Liver (PMID 37023972)
- m-trifluoromethyl-diphenyl diselenide inhibits the reaction [[lard co-treated with Ethanol co-treated with High Fructose Corn Syrup] results in decreased triglyceride homeostasis], in Liver (PMID 37023972)
- nicotinamide-beta-riboside inhibits the reaction [Ethanol results in decreased triglyceride homeostasis], in Liver (PMID 29317476)
- nicotinamide-beta-riboside inhibits the reaction [[Ethanol results in decreased triglyceride homeostasis] which results in increased abundance of Triglycerides], in Liver (PMID 29317476)
- N-(oxo-5,6-dihydrophenanthridin-2-yl)-N,N-dimethylacetamide hydrochloride inhibits the reaction [Ethanol results in decreased triglyceride homeostasis], in Liver (PMID 29317476)
- N-(oxo-5,6-dihydrophenanthridin-2-yl)-N,N-dimethylacetamide hydrochloride inhibits the reaction [Ethanol results in decreased triglyceride homeostasis], in Plasma (PMID 29317476)
- N-(oxo-5,6-dihydrophenanthridin-2-yl)-N,N-dimethylacetamide hydrochloride inhibits the reaction [[Ethanol results in decreased triglyceride homeostasis] which results in increased abundance of Triglycerides], in Liver (PMID 29317476)
- N-(oxo-5,6-dihydrophenanthridin-2-yl)-N,N-dimethylacetamide hydrochloride inhibits the reaction [[Ethanol results in decreased triglyceride homeostasis] which results in increased abundance of Triglycerides], in Plasma (PMID 29317476)
- olaparib inhibits the reaction [Ethanol results in decreased triglyceride homeostasis], in Liver (PMID 29317476)
- olaparib inhibits the reaction [Ethanol results in decreased triglyceride homeostasis], in Plasma (PMID 29317476)
- olaparib inhibits the reaction [[Ethanol results in decreased triglyceride homeostasis] which results in increased abundance of Triglycerides], in Liver (PMID 29317476)
- olaparib inhibits the reaction [[Ethanol results in decreased triglyceride homeostasis] which results in increased abundance of Triglycerides], in Plasma (PMID 29317476)
- pterostilbene inhibits the reaction [Ethanol results in decreased triglyceride homeostasis], in Liver (PMID 34405320)
- pterostilbene inhibits the reaction [[Ethanol results in decreased triglyceride homeostasis] which results in increased abundance of Triglycerides], in Liver (PMID 34405320)
- rucaparib inhibits the reaction [Ethanol results in decreased triglyceride homeostasis], in Liver (PMID 29317476)
- rucaparib inhibits the reaction [Ethanol results in decreased triglyceride homeostasis], in Plasma (PMID 29317476)
- rucaparib inhibits the reaction [[Ethanol results in decreased triglyceride homeostasis] which results in increased abundance of Triglycerides], in Liver (PMID 29317476)
- rucaparib inhibits the reaction [[Ethanol results in decreased triglyceride homeostasis] which results in increased abundance of Triglycerides], in Plasma (PMID 29317476)
- Thymol inhibits the reaction [[Ethanol affects triglyceride homeostasis] which results in increased abundance of Triglycerides], in Liver, Cell Line (PMID 36535314)
- thymoquinone inhibits the reaction [Ethanol results in decreased triglyceride homeostasis], in Serum (PMID 27688165)
- thymoquinone inhibits the reaction [[Ethanol results in decreased triglyceride homeostasis] which results in increased abundance of Triglycerides], in Serum (PMID 27688165)
- CNR1 protein affects the reaction [[Ethanol affects triglyceride metabolic process] which results in increased abundance of Triglycerides], in Hepatocytes (PMID 31912162)
- [Dietary Fats co-treated with Cholesterol, Dietary co-treated with Dietary Sucrose co-treated with Fructose co-treated with Ethanol] affects triglyceride metabolic process, in Serum (PMID 37271273)
- [[Dietary Fats co-treated with Cholesterol, Dietary co-treated with Dietary Sucrose co-treated with Fructose co-treated with Ethanol] affects triglyceride metabolic process] which results in increased abundance of Triglycerides, in Serum (PMID 37271273)
- EGF protein inhibits the reaction [[Ethanol affects triglyceride metabolic process] which results in increased abundance of Triglycerides], in Liver (PMID 32237978)
- Ethanol affects triglyceride metabolic process, in Serum (PMID 31711802, 35143882, 37271273)
- Ethanol affects triglyceride metabolic process, in Hepatocytes (PMID 31912162)
- Ethanol affects triglyceride metabolic process, in Liver (PMID 32237978, 34192554, 34995708)
- [Ethanol affects triglyceride metabolic process] which results in increased abundance of Triglycerides, in Serum (PMID 31711802, 35143882, 37271273)
- [Ethanol affects triglyceride metabolic process] which results in increased abundance of Triglycerides, in Hepatocytes (PMID 31912162)
- [Ethanol affects triglyceride metabolic process] which results in increased abundance of Triglycerides, in Liver (PMID 32237978, 34192554, 34995708)
- NFATC4 protein affects the reaction [[Ethanol affects triglyceride metabolic process] which results in increased abundance of Triglycerides], in Liver (PMID 34192554)
- PPARG protein affects the reaction [NFATC4 protein affects the reaction [[Ethanol affects triglyceride metabolic process] which results in increased abundance of Triglycerides]], in Liver (PMID 34192554)
- Silymarin inhibits the reaction [[Ethanol affects triglyceride metabolic process] which results in increased abundance of Triglycerides], in Serum (PMID 39862944)
- Silymarin inhibits the reaction [[Ethanol affects triglyceride metabolic process] which results in increased abundance of Triglycerides], in Liver (PMID 39862944)
- timosaponin B-II inhibits the reaction [[Ethanol affects triglyceride metabolic process] which results in increased abundance of Triglycerides], in Serum (PMID 39862944)
- timosaponin B-II inhibits the reaction [[Ethanol affects triglyceride metabolic process] which results in increased abundance of Triglycerides], in Liver (PMID 39862944)
- withaferin A inhibits the reaction [[Ethanol affects triglyceride metabolic process] which results in increased abundance of Triglycerides], in Liver (PMID 34995708)
- Ethanol affects vasculogenesis, in Embryo, Mammalian (PMID 19091803)
- Ethanol affects visual system development, in Embryo, Mammalian, Eye (PMID 19091803)
- Folic Acid inhibits the reaction [Ethanol affects visual system development], in Embryo, Mammalian, Eye (PMID 19091803)
